Organism: Bacillus cereus (strain ZK / E33L)

Sub-pathway: L-threonine from L-aspartate
Step 4 of 5: Homoserine kinase, gene thrB (BCE33L1784), UniProt Q63CI8, EC 2.7.1.39
  L-homoserine + ATP = O-phospho-L-homoserine + ADP + H(+) [RHEA:13985]
  Location: Cytoplasm
  Function: Catalyzes the ATP-dependent phosphorylation of L-homoserine to L-homoserine phosphate.
  Evidence for the pathway: by sequence model

Pathway: L-threonine biosynthesis (amino-acid biosynthesis) in Bacillus cereus (strain ZK / E33L).
